NRDC (nardilysin (N-arginine dibasic convertase))
Signalling relations curated in SPIKE. Organism: Homo sapiens.

- Upstream: MYC inhibits (-) NRDC by transcription regulation. MYC putative target genes [Zeller 2006, PMID 17093053]